Oxalate degradation in Oxalobacter formigenes

Class: Metabolic intermediate degradation

Sub-pathway: CO(2) and formate from oxalate
Step 1 of 2: Formyl-CoA:oxalate CoA-transferase, gene frc, UniProt O06644, EC 2.8.3.16
  formyl-CoA + oxalate = oxalyl-CoA + formate [RHEA:16545] PMID:15213226, PMID:18162462, PMID:18245280, PMID:2361939, PMID:9150242
  formyl-CoA + succinate = succinyl-CoA + formate [RHEA:71735] PMID:18245280, PMID:2361939
  Regulation: Inhibited by the sulfhydryl reagents N-ethylmaleimide and p-chloromercuribenzoate, and by chloride. Competitively inhibited by acetyl-CoA.
  Location: Cytoplasm
  Function: Involved in the catabolism of oxalate and in the adapatation to low pH via the induction of the oxalate-dependent acid tolerance response (ATR). Essential enzyme for the bacterium survival, as it relies on oxalic acid as its sole source of energy. Catalyzes the transfer of the CoA moiety from formyl-CoA to oxalate (PubMed:15213226, PubMed:18162462, PubMed:18245280, PubMed:2361939, PubMed:9150242). It can also use succinate as acceptor (PubMed:18245280, PubMed:2361939).
  Evidence for the pathway: by sequence model
Step 2 of 2: Oxalyl-CoA decarboxylase, gene oxc, UniProt P40149, EC 4.1.1.8
  oxalyl-CoA + H(+) = formyl-CoA + CO2 [RHEA:19333] PMID:16216870, PMID:17637344
  Cofactors: a metal cation, thiamine diphosphate
  Regulation: Inhibited by CoA and activated by ADP.
  Function: Involved in the catabolism of oxalate and in the adapatation to low pH via the induction of the oxalate-dependent acid tolerance response (ATR). Essential enzyme for the bacterium survival, as it relies on oxalic acid as its sole source of energy. Catalyzes the decarboxylation of oxalyl-CoA to yield carbon dioxide and formyl-CoA.
